Glycan: IV3(Gala1-3Gal)b,II3NeuGc-Gg4-Cer
KEGG glycan G02746
Also called: aGal-LacNAc-II3NeuAc-Gg4-Cer; (Gal)4 (GalNAc)1 (Glc)1 (GlcNAc)1 (Neu5Gc)1 (Cer)1

Properties:
Mass: 1524.4 (Cer)
Composition: (Gal)4 (GalNAc)1 (Glc)1 (GlcNAc)1 (Neu5Gc)1 (Cer)1

Cross-references:
CCSD
GlyTouCan: G00673KJ
JCGGDB: JCGG-STR023444
LipidBank: GSG1440
